Tropane, piperidine and pyridine alkaloid biosynthesis in Rickettsia helvetica
Subsystem of Lesiczka2024 - Genome-scale metabolic model of Rickettsia helvetica (BioModels MODEL2404170002), a genome-scale metabolic model of Rickettsia helvetica. It holds 1 reaction and 2 genes.
The model assigns no subsystems; reactions are grouped by the KEGG pathway of their KEGG reaction, so a group may be only a fragment of its pathway.

1. Phenylalanine transaminase, EC 2.6.1.1, 2.6.1.5, 2.6.1.57, 2.6.1.9
   2-Oxoglutarate + L-Phenylalanine <=> L-Glutamate + Phenylpyruvate  (cytosol)
   Genes: Ir9_Rh_00682 or Ir9_Rh_01219
   Rhea 25152, 25153; KEGG R00694; MetaNetX MNXR126234